LARS1 (leucyl-tRNA synthetase)
Signalling relations curated in SPIKE. Organism: Homo sapiens.

- Interacts with: YWHAZ [PMID 15161933]; GORASP2 (IP) [PMID 16713569]; RELA (Y2H) [PMID 14743216, 17145710]; IKBKG (Y2H) [PMID 14743216, 17145710]; IKBKE (IP) [PMID 17353931]; TANK (Y2H) [PMID 14743216, 17145710]; TRAF2 [PMID 14743216]